A drug

[Properties]
* Formula: C23H33N2O. I
* Exact mass: 480.1638
* Mol weight: 480.42

[Efficacy]
* Anti-ulcerative, Muscarinic acetylcholine receptor antagonist

[Targets]
* CHRM3

[Pathways of the targets]
* Calcium signaling pathway (hsa04020)
* Neuroactive ligand-receptor interaction (hsa04080)
* Cholinergic synapse (hsa04725)
* Gastric acid secretion (hsa04971)

[Interactions]
* Drug interaction

[Class]
* Neuropsychiatric agent
* DG01491  Muscarinic cholinergic receptor antagonist

Name of this drug: Isopropamide iodide (JAN/USP/INN)
KEGG drug D01005
Also called: Darbid (TN)

[Classification]
* Anatomical Therapeutic Chemical (ATC) classification > A ALIMENTARY TRACT AND METABOLISM > A03 DRUGS FOR FUNCTIONAL GASTROINTESTINAL DISORDERS > A03A DRUGS FOR FUNCTIONAL GASTROINTESTINAL DISORDERS > A03AB Synthetic anticholinergics, quaternary ammonium compounds > A03AB09 Isopropamide
* Classification of Japanese OTC drugs > Agents for otolaryngologic use > 69 Oral medicine for nasal inflammation
* Risk category of Japanese OTC drugs > Second-class OTC drugs > Inorganic and organic chemicals > Isopropamide
* Drug groups > Neuropsychiatric agent > DG01491  Muscarinic cholinergic receptor antagonist > DG00038  Isopropamide
* Target-based classification of drugs > G Protein-coupled receptors > Rhodopsin family > Acetylcholine (muscarinic) > CHRM3

[Comment]
* Quaternary ammonium compound
* ATC code: A03AB09
* Chemical structure group: DG00038

[Cross-references]
* CAS: 71-81-8
* PubChem: 7848068
* ChEBI: 6044
* LigandBox: D01005
* J-GLOBAL: J231.460F
